Arginine and proline metabolism in an organism that the file does not name
Subsystem of Published model iCB925, a genome-scale metabolic model of an organism that the file does not name. It holds 26 reactions and 30 genes.
The model file names no subsystems; reactions are grouped by the subsystem or pathway that their identifiers have in BiGG, VMH, KEGG or MetaCyc, so a group may be only a fragment of its pathway.

1. Acetylornithine deacetylase, EC 3.5.1.14, 3.5.1.16
   acorn + h2o => ac + orn  (cytoplasm)
   Genes: Cbei_0145

2. Ornithine carbamoyltransferase, EC 2.1.3.3
   cbp + orn => citr-L + h + pi  (cytoplasm)
   Genes: Cbei_2446 or Cbei_4521 or Cbei_4938

3. Argininosuccinate synthase, EC 6.3.4.5
   asp-L + atp + citr-L => amp + argsuc + h + ppi  (cytoplasm)
   Genes: Cbei_4515

4. Argininosuccinate lyase, EC 4.3.2.1
   argsuc => arg-L + fum  (cytoplasm)
   Genes: Cbei_4516

5. Arginine decarboxylase, EC 4.1.1.19
   arg-L + h => agm + co2  (cytoplasm)
   Genes: Cbei_4154 or Cbei_4411

6. Ornithine transaminase, EC 2.6.1.13
   akg + orn => glu5sa + glu-L  (cytoplasm)
   Genes: Cbei_4520

7. L-glutamate 5-semialdehyde dehydratase (spontaneous)
   glu5sa => 1pyr5c + h2o + h  (cytoplasm)

8. Pyrroline-5-carboxylate reductase, EC 1.5.1.2
   1pyr5c + 2 h + nadph => nadp + pro-L  (cytoplasm)
   Genes: Cbei_5077

9. Pyrroline-5-carboxylate reductase(nadh), EC 1.5.1.2, 1.5.99.8
   1pyr5c + 2 h + nadh => nad + pro-L  (cytoplasm)
   Genes: Cbei_5077

10. N-acetylglutamate synthase, EC 2.3.1.1
   accoa + glu-L => acglu + coa + h  (cytoplasm)
   Genes: Cbei_4518

11. Acetylglutamate kinase, EC 2.7.2.8
   acglu + atp => acg5p + adp  (cytoplasm)
   Genes: Cbei_4519

12. N-acetyl-g-glutamyl-phosphate reductase, EC 1.2.1.38
   acg5sa + nadp + pi <=> acg5p + h + nadph  (cytoplasm)
   Genes: Cbei_4517

13. Acetylornithine transaminase, EC 2.6.1.11
   acorn + akg <=> acg5sa + glu-L  (cytoplasm)
   Genes: Cbei_3891 or Cbei_4520

14. N-acetylornithine deacetylase
   acg5sa + h2o => ac + glu5sa  (cytoplasm)
   Genes: Cbei_1967

15. Glutamate 5-kinase, EC 2.7.2.11
   atp + glu-L => adp + glu5p  (cytoplasm)
   Genes: Cbei_0024

16. Glutamate-5-semialdehyde dehydrogenase, EC 1.2.1.41
   glu5p + h + nadph => glu5sa + nadp + pi  (cytoplasm)
   Genes: Cbei_0025 or Cbei_4440

17. Adenosylmethionine decarboxylase, EC 4.1.1.50
   amet + h <=> ametam + co2  (cytoplasm)
   Genes: Cbei_4412

18. Spermidine synthase, EC 2.5.1.16
   ametam + ptrc => 5mta + h + spmd  (cytoplasm)
   Genes: Cbei_4410

19. Methylthioadenosine nucleosidase, EC 3.2.2.16, 3.2.2.9
   5mta + h2o => 5mtr + ade  (cytoplasm)
   Genes: Cbei_4917

20. GUANIDINOBUTANAMIDE-NH3-RXN, EC 3.5.1.4
   4gudbd + h2o => 4gudbutn + nh4  (cytoplasm)
   Genes: Cbei_2128

21. CBMK
   atp + co2 + nh4 => adp + cbp + 2 h  (cytoplasm)
   Genes: Cbei_1969

22. Carbamoyl-phosphate synthase (glutamine-hydrolysing), EC 6.3.5.5
   2 atp + gln-L + h2o + hco3 => 2 adp + cbp + glu-L + 2 h + pi  (cytoplasm)
   Genes: Cbei_0028 or Cbei_0029

23. L erythro 4 Hydroxyglutamate2 oxoglutarate aminotransferase, EC 2.6.1.23
   akg + e4hglu => 4h2oglt + glu-L  (cytoplasm)
   Genes: Cbei_4316 or Cbei_4794

24. Putrescine Transaminase, EC 2.6.1.29, 2.6.1.82
   akg + ptrc => 4abutn + glu-L  (cytoplasm)
   Genes: Cbei_4934

25. Aminobutyraldehyde dehydrogenase, EC 1.2.1.-, 1.2.1.19, 1.2.1.3
   4abutn + h2o + nad => 4abut + 2 h + nadh  (cytoplasm)
   Genes: Cbei_0729

26. 4-aminobutyrate transaminase, EC 2.6.1.19
   4abut + akg => glu-L + sucsal  (cytoplasm)
   Genes: Cbei_4347